NDUFS3: innate immunity interactions
Curated in InnateDB. Organism: Homo sapiens.

- ADRB2 interacts with NDUFS3 (physical association). coimmunoprecipitation, epithelial cell, embryonic kidney cell line, PMID 23798571; affinity chromatography technology, PMID 23798571
- MT-ND6 interacts with NDUFS3 (physical association). anti tag coimmunoprecipitation, lymphocyte, chronic myeloid leukemia cell, PMID 18485875; affinity chromatography technology, PMID 18485875
- NDUFA9 interacts with NDUFS3 (physical association). anti tag coimmunoprecipitation, lymphocyte, chronic myeloid leukemia cell, PMID 18485875; affinity chromatography technology, PMID 18485875
- NDUFB6 interacts with NDUFS3 (physical association). anti tag coimmunoprecipitation, lymphocyte, chronic myeloid leukemia cell, PMID 18485875; affinity chromatography technology, PMID 18485875